Malondialdehyde (part 4 of 14)
Rattus norvegicus, Comparative Toxicogenomics Database, MeSH D008315

- [ZIF-8 metal-organic framework results in increased detection of oxidative stress] which results in increased abundance of Malondialdehyde, in Brain (PMID 39777998)
- [zinc chloride co-treated with Sodium Selenite] inhibits the reaction [[[lead chloride co-treated with Cadmium Chloride co-treated with Mercuric Chloride co-treated with sodium arsenite] results in increased detection of oxidative stress] which results in increased abundance of Malondialdehyde], in Cerebral Cortex (PMID 36646412)
- zinc chloride inhibits the reaction [[[lead chloride co-treated with Cadmium Chloride co-treated with Mercuric Chloride co-treated with sodium arsenite] results in increased detection of oxidative stress] which results in increased abundance of Malondialdehyde], in Cerebellum (PMID 36646412)
- zingerone inhibits the reaction [[[sodium arsenite results in increased abundance of Arsenic] which results in increased detection of oxidative stress] which results in increased abundance of Malondialdehyde], in Kidney (PMID 36822304)
- ZM 241385 inhibits the reaction [[Rotenone affects detection of oxidative stress] which results in increased abundance of Malondialdehyde], in Brain (PMID 34042043)
- zolmitriptan inhibits the reaction [[Reserpine results in increased detection of oxidative stress] which results in increased abundance of Malondialdehyde], in Brain (PMID 38229316)
- [1,2-Dimethylhydrazine affects lipid catabolic process] which results in increased abundance of Malondialdehyde, in Colon (PMID 31925992)
- 1-aminobenzotriazole inhibits the reaction [[amitraz results in increased lipid catabolic process] which results in increased abundance of Malondialdehyde], in Embryo, Mammalian, Hippocampus, Neurons, Cells, Cultured (PMID 31029719)
- 1-aminobenzotriazole inhibits the reaction [[U 40481 results in increased lipid catabolic process] which results in increased abundance of Malondialdehyde], in Embryo, Mammalian, Hippocampus, Neurons, Cells, Cultured (PMID 31029719)
- [1-Methyl-4-phenylpyridinium affects lipid catabolic process] which results in increased abundance of Malondialdehyde, in PC12 Cells (PMID 33737050)
- [2,5-hexanedione affects lipid catabolic process] which results in increased abundance of Malondialdehyde, in Spinal Cord (PMID 32522579)
- [2,5-hexanedione affects lipid catabolic process] which results in increased abundance of Malondialdehyde, in Sciatic Nerve (PMID 32860822)
- [3,3'-iminodipropionitrile results in increased lipid catabolic process] which results in increased abundance of Malondialdehyde, in Corpus Striatum (PMID 31468582)
- [3,3'-iminodipropionitrile results in increased lipid catabolic process] which results in increased abundance of Malondialdehyde, in Serum (PMID 31468582)
- 3-(indol-3-yl)propionic acid inhibits the reaction [[Chlorpyrifos affects lipid catabolic process] which results in increased abundance of Malondialdehyde], in Hypothalamus (PMID 34678318)
- 3-(indol-3-yl)propionic acid inhibits the reaction [[Chlorpyrifos affects lipid catabolic process] which results in increased abundance of Malondialdehyde], in Epididymis (PMID 34678318)
- 3-(indol-3-yl)propionic acid inhibits the reaction [[Chlorpyrifos affects lipid catabolic process] which results in increased abundance of Malondialdehyde], in Testis (PMID 34678318)
- 4-methyl-2-((2-methylbenzyl) amino)-1,3-thiazole-5-carboxylic acid inhibits the reaction [[Streptozocin affects lipid catabolic process] which results in increased abundance of Malondialdehyde], in Pancreas (PMID 29233026)
- [5-hydroxypyrazinoic acid affects lipid catabolic process] which results in increased abundance of Malondialdehyde, in Liver (PMID 28425350)
- 6-chloro-2,3,4,9-tetrahydro-1H-carbazole-1-carboxamide inhibits the reaction [[Dietary Fats affects lipid catabolic process] which results in increased abundance of Malondialdehyde], in Kidney (PMID 31981641)
- 7,3'-dihydroxy-4'-methoxyisoflavone inhibits the reaction [[[Dietary Fats co-treated with Streptozocin] results in increased lipid catabolic process] which results in increased abundance of Malondialdehyde], in Kidney (PMID 31726037)
- 7-hydroxycoumarin inhibits the reaction [[Cisplatin affects lipid catabolic process] which results in increased abundance of Malondialdehyde], in Kidney (PMID 33522649)
- [9,10-Dimethyl-1,2-benzanthracene affects lipid catabolic process] which results in increased abundance of Malondialdehyde, in Serum (PMID 33063951)
- [9,10-Dimethyl-1,2-benzanthracene affects lipid catabolic process] which results in increased abundance of Malondialdehyde, in Liver (PMID 33063951)
- [abamectin affects lipid catabolic process] which results in increased abundance of Malondialdehyde, in Liver (PMID 31739238)
- [abamectin affects lipid catabolic process] which results in increased abundance of Malondialdehyde, in Brain (PMID 31739238)
- [Acetaminophen affects lipid catabolic process] which results in increased abundance of Malondialdehyde, in Liver (PMID 29441826, 31777137, 33350580)
- [Acetaminophen affects lipid catabolic process] which results in increased abundance of Malondialdehyde, in Kidney (PMID 31777137)
- [Acetaminophen affects lipid catabolic process] which results in increased abundance of Malondialdehyde, in Serum (PMID 33350580)
- Acetates inhibits the reaction [[[Streptozocin co-treated with Fructose] affects lipid catabolic process] which results in increased abundance of Malondialdehyde], in Plasma (PMID 34656705)
- Acetates inhibits the reaction [[[Streptozocin co-treated with Fructose] affects lipid catabolic process] which results in increased abundance of Malondialdehyde], in Hypothalamus (PMID 34656705)
- Acetates inhibits the reaction [[[Streptozocin co-treated with Fructose] affects lipid catabolic process] which results in increased abundance of Malondialdehyde], in Pituitary Gland (PMID 34656705)
- Acetates inhibits the reaction [[[Streptozocin co-treated with Fructose] affects lipid catabolic process] which results in increased abundance of Malondialdehyde], in Ovary (PMID 34656705)
- [Acetic Acid affects lipid catabolic process] which results in increased abundance of Malondialdehyde, in Colon (PMID 29187079, 32045587)
- acetovanillone inhibits the reaction [[Gentamicins affects lipid catabolic process] which results in increased abundance of Malondialdehyde], in Kidney (PMID 28116922)
- acetyl-11-ketoboswellic acid inhibits the reaction [[Benzo(a)pyrene affects lipid catabolic process] which results in increased abundance of Malondialdehyde], in Lung (PMID 35437857)
- Acetylcysteine inhibits the reaction [[amitraz results in increased lipid catabolic process] which results in increased abundance of Malondialdehyde], in Embryo, Mammalian, Hippocampus, Neurons, Cells, Cultured (PMID 31029719)
- Acetylcysteine inhibits the reaction [[bisphenol A affects lipid catabolic process] which results in increased abundance of Malondialdehyde], in Kidney (PMID 30641872)
- Acetylcysteine inhibits the reaction [[bisphenol A affects lipid catabolic process] which results in increased abundance of Malondialdehyde], in Liver (PMID 30641872)
- Acetylcysteine inhibits the reaction [[Chlorpyrifos affects lipid catabolic process] which results in increased abundance of Malondialdehyde], in Serum (PMID 34425170)
- Acetylcysteine inhibits the reaction [[chlorpyrifos-methyl affects lipid catabolic process] which results in increased abundance of Malondialdehyde], in Serum (PMID 34425170)
- Acetylcysteine inhibits the reaction [[Hydrogen Peroxide affects lipid catabolic process] which results in increased abundance of Malondialdehyde], in PC12 Cells (PMID 30104959)
- Acetylcysteine inhibits the reaction [[[sodium arsenite results in increased abundance of Arsenic] which affects lipid catabolic process] which results in increased abundance of Malondialdehyde], in Uterus (PMID 32402895)
- Acetylcysteine inhibits the reaction [[U 40481 results in increased lipid catabolic process] which results in increased abundance of Malondialdehyde], in Embryo, Mammalian, Hippocampus, Neurons, Cells, Cultured (PMID 31029719)
- [Acrylonitrile affects lipid catabolic process] which results in increased abundance of Malondialdehyde, in Cerebral Cortex (PMID 33486070)
- [Acrylonitrile affects lipid catabolic process] which results in increased abundance of Malondialdehyde, in Liver (PMID 33486070)
- ADM protein inhibits the reaction [[Letrozole affects lipid catabolic process] which results in increased abundance of Malondialdehyde], in Ovary (PMID 33491863)
- [Aflatoxin B1 affects lipid catabolic process] which results in increased abundance of Malondialdehyde, in Liver (PMID 32418920)
- [Aflatoxin B1 affects lipid catabolic process] which results in increased abundance of Malondialdehyde, in Kidney (PMID 32418920)
- [[Aflatoxin B1 co-treated with Ethanol] affects lipid catabolic process] which results in increased abundance of Malondialdehyde, in Liver (PMID 32894639)
- Agmatine inhibits the reaction [[Rotenone affects lipid catabolic process] which results in increased abundance of Malondialdehyde], in Mesencephalon (PMID 30001633)
- agomelatine inhibits the reaction [[Galactose affects lipid catabolic process] which results in increased abundance of Malondialdehyde], in Hippocampus (PMID 34673010)
- agomelatine inhibits the reaction [[Methotrexate affects lipid catabolic process] which results in increased abundance of Malondialdehyde], in Testis (PMID 31975554)
- [AGT protein affects lipid catabolic process] which results in increased abundance of Malondialdehyde, in Paraventricular Hypothalamic Nucleus (PMID 33872574)
- [[Air Pollutants results in increased abundance of Particulate Matter] which results in increased lipid catabolic process] which results in increased abundance of Malondialdehyde, in Lung (PMID 30807911)
- allyl sulfide inhibits the reaction [[Ethylene Chlorohydrin results in increased lipid catabolic process] which results in increased abundance of Malondialdehyde], in Cerebral Cortex, Astrocytes, Cells, Cultured (PMID 31585129)
- [alpha-naphthyl thiourea results in increased lipid catabolic process] which results in increased abundance of Malondialdehyde, in Lung (PMID 30974023)
- [alpha-naphthyl thiourea results in increased lipid catabolic process] which results in increased abundance of Malondialdehyde, in Heart Ventricles (PMID 30974023)
- alpha-pinene inhibits the reaction [[amyloid beta-protein (1-42) affects lipid catabolic process] which results in increased abundance of Malondialdehyde], in Hippocampus (PMID 35174932)
- alpha-Tocopherol inhibits the reaction [[Mercuric Chloride affects lipid catabolic process] which results in increased abundance of Malondialdehyde], in Testis (PMID 32134168)
- [Aluminum Chloride affects lipid catabolic process] which results in increased abundance of Malondialdehyde, in Hippocampus (PMID 31860774, 33130240)
- [Aluminum Chloride affects lipid catabolic process] which results in increased abundance of Malondialdehyde, in Brain (PMID 32383521)
- [aluminum phosphide affects lipid catabolic process] which results in increased abundance of Malondialdehyde, in Heart (PMID 34139304)
- AM 1241 inhibits the reaction [[Thioacetamide affects lipid catabolic process] which results in increased abundance of Malondialdehyde], in Liver (PMID 33503444)
- Amiloride inhibits the reaction [[Doxorubicin affects lipid catabolic process] which results in increased abundance of Malondialdehyde], in Hippocampus (PMID 34656704)
- [amitraz results in increased lipid catabolic process] which results in increased abundance of Malondialdehyde, in Embryo, Mammalian, Hippocampus, Neurons, Cells, Cultured (PMID 31029719)
- Amlodipine inhibits the reaction [[Acetaminophen affects lipid catabolic process] which results in increased abundance of Malondialdehyde], in Liver (PMID 29441826)
- [amyloid beta-protein (1-42) affects lipid catabolic process] which results in increased abundance of Malondialdehyde, in Hippocampus (PMID 34111468, 35174932)
- Anacardic Acids inhibits the reaction [[Rotenone affects lipid catabolic process] which results in increased abundance of Malondialdehyde], in Substantia Nigra (PMID 29520721)
- Anacardic Acids inhibits the reaction [[Rotenone affects lipid catabolic process] which results in increased abundance of Malondialdehyde], in Cerebral Cortex (PMID 29520721)
- Anacardic Acids inhibits the reaction [[Rotenone affects lipid catabolic process] which results in increased abundance of Malondialdehyde], in Corpus Striatum (PMID 29520721)
- apple polyphenol extract inhibits the reaction [[Ethanol affects lipid catabolic process] which results in increased abundance of Malondialdehyde], in Hippocampus (PMID 32360496)
- [Arginine affects lipid catabolic process] which results in increased abundance of Malondialdehyde, in Pancreas (PMID 32569593)
- Arsenic promotes the reaction [[quinalphos affects lipid catabolic process] which results in increased abundance of Malondialdehyde], in Kidney (PMID 32270456)
- [Arsenic Trioxide affects lipid catabolic process] which results in increased abundance of Malondialdehyde, in Pancreas, Mitochondria (PMID 31332900)
- [Arsenic Trioxide affects lipid catabolic process] which results in increased abundance of Malondialdehyde, in Myocardium (PMID 32920515)
- [Arsenic Trioxide affects lipid catabolic process] which results in increased abundance of Malondialdehyde, in Serum (PMID 32919218, 33173984)
- [Arsenic Trioxide affects lipid catabolic process] which results in increased abundance of Malondialdehyde, in Fetus, Cerebrum (PMID 31258454)
- [Arsenic Trioxide affects lipid catabolic process] which results in increased abundance of Malondialdehyde, in Myocytes, Cardiac, Cell Line (PMID 35195477)
- [arsenite affects lipid catabolic process] which results in increased abundance of Malondialdehyde, in Aorta (PMID 34339004)
- [Ascorbic Acid co-treated with Sesame Oil] inhibits the reaction [[abamectin affects lipid catabolic process] which results in increased abundance of Malondialdehyde], in Liver (PMID 31739238)
- [Ascorbic Acid co-treated with Sesame Oil] inhibits the reaction [[abamectin affects lipid catabolic process] which results in increased abundance of Malondialdehyde], in Brain (PMID 31739238)
- Ascorbic Acid inhibits the reaction [[abamectin affects lipid catabolic process] which results in increased abundance of Malondialdehyde], in Liver (PMID 31739238)
- Ascorbic Acid inhibits the reaction [[abamectin affects lipid catabolic process] which results in increased abundance of Malondialdehyde], in Brain (PMID 31739238)
- Ascorbic Acid inhibits the reaction [[Ethylene Chlorohydrin results in increased lipid catabolic process] which results in increased abundance of Malondialdehyde], in Cerebral Cortex, Astrocytes, Cells, Cultured (PMID 31585129)
- Ascorbic Acid inhibits the reaction [[Sodium Benzoate affects lipid catabolic process] which results in increased abundance of Malondialdehyde], in Corpus Striatum (PMID 35187746)
- Ascorbic Acid inhibits the reaction [[Sodium Benzoate affects lipid catabolic process] which results in increased abundance of Malondialdehyde], in Hippocampus (PMID 35187746)
- Ascorbic Acid inhibits the reaction [[Sodium Benzoate affects lipid catabolic process] which results in increased abundance of Malondialdehyde], in Frontal Lobe (PMID 35187746)
- [Atorvastatin co-treated with dapagliflozin] inhibits the reaction [[[Fructose co-treated with Dietary Fats] affects lipid catabolic process] which results in increased abundance of Malondialdehyde], in Kidney (PMID 32259528)
- Atorvastatin inhibits the reaction [[Dietary Fats affects lipid catabolic process] which results in increased abundance of Malondialdehyde], in Liver (PMID 32048413)
- Atorvastatin inhibits the reaction [[[Fructose co-treated with Dietary Fats] affects lipid catabolic process] which results in increased abundance of Malondialdehyde], in Kidney (PMID 32259528)
- [Atrazine affects lipid catabolic process] which results in increased abundance of Malondialdehyde, in Serum (PMID 29710542)
- [Azoxymethane affects lipid catabolic process] which results in increased abundance of Malondialdehyde, in Colon (PMID 31714664)
- baicalin inhibits the reaction [[Streptozocin affects lipid catabolic process] which results in increased abundance of Malondialdehyde], in Skin (PMID 34414639)
- [BDNF protein co-treated with MF63 compound co-treated with Estradiol] inhibits the reaction [[Paraquat affects lipid catabolic process] which results in increased abundance of Malondialdehyde], in Hippocampus, Neurons, Cells, Cultured (PMID 32738378)
- [BDNF protein co-treated with MF63 compound] promotes the reaction [Estradiol inhibits the reaction [[Paraquat affects lipid catabolic process] which results in increased abundance of Malondialdehyde]], in Hippocampus, Neurons, Cells, Cultured (PMID 32738378)
- BDNF protein inhibits the reaction [[Paraquat affects lipid catabolic process] which results in increased abundance of Malondialdehyde], in Hippocampus, Neurons, Cells, Cultured (PMID 32738378)
- Bee Venoms inhibits the reaction [[methylmercuric chloride affects lipid catabolic process] which results in increased abundance of Malondialdehyde], in Cerebellum (PMID 34062221)
- [Benzene affects lipid catabolic process] which results in increased abundance of Malondialdehyde, in Plasma (PMID 33749080)
- [Benzo(a)pyrene affects lipid catabolic process] which results in increased abundance of Malondialdehyde, in Lung (PMID 35437857)
- Betulinic Acid inhibits the reaction [[Dimethylnitrosamine affects lipid catabolic process] which results in increased abundance of Malondialdehyde], in Liver (PMID 34472159)
- Betulinic Acid inhibits the reaction [[Dimethylnitrosamine affects lipid catabolic process] which results in increased abundance of Malondialdehyde], in Kidney (PMID 34472159)
- [Biotin co-treated with coenzyme Q10] inhibits the reaction [[Aluminum Chloride affects lipid catabolic process] which results in increased abundance of Malondialdehyde], in Brain (PMID 32383521)
- Biotin inhibits the reaction [[Aluminum Chloride affects lipid catabolic process] which results in increased abundance of Malondialdehyde], in Brain (PMID 32383521)
- [bisphenol A affects lipid catabolic process] which results in increased abundance of Malondialdehyde, in Plasma (PMID 32701268, 34067838)
- [bisphenol A affects lipid catabolic process] which results in increased abundance of Malondialdehyde, in Heart (PMID 32810514)
- [bisphenol A affects lipid catabolic process] which results in increased abundance of Malondialdehyde, in Pancreas (PMID 34097988)
- [bisphenol A affects lipid catabolic process] which results in increased abundance of Malondialdehyde, in Liver (PMID 30641872)
- [bisphenol A affects lipid catabolic process] which results in increased abundance of Malondialdehyde, in Kidney (PMID 30641872, 31091348, 32172062)
- [bisphenol A diglycidyl ether co-treated with Hesperidin] inhibits the reaction [[[Sodium Fluoride results in increased abundance of Fluorides] which affects lipid catabolic process] which results in increased abundance of Malondialdehyde], in Plasma (PMID 32627286)
- [bisphenol AF affects lipid catabolic process] which results in increased abundance of Malondialdehyde, in Testis (PMID 35605789)
- bisphenol A promotes the reaction [[NG-Nitroarginine Methyl Ester affects lipid catabolic process] which results in increased abundance of Malondialdehyde], in Kidney (PMID 32172062)
- [bisphenol A results in increased lipid catabolic process] which results in increased abundance of Malondialdehyde, in Liver (PMID 30997025)
- [bisphenol A results in increased lipid catabolic process] which results in increased abundance of Malondialdehyde, in Blood (PMID 30997025)
- [bisphenol A results in increased lipid catabolic process] which results in increased abundance of Malondialdehyde, in Testis (PMID 30526071, 30997025)
- [bisphenol A results in increased lipid catabolic process] which results in increased abundance of Malondialdehyde, in Brain (PMID 30997025)
- [bisphenol A results in increased lipid catabolic process] which results in increased abundance of Malondialdehyde, in Kidney (PMID 30997025)
- [bisphenol A results in increased lipid catabolic process] which results in increased abundance of Malondialdehyde, in Lung (PMID 30997025)
- [bisphenol A results in increased lipid catabolic process] which results in increased abundance of Malondialdehyde, in Heart (PMID 30997025)
- [bisphenol S affects lipid catabolic process] which results in increased abundance of Malondialdehyde, in Epididymis, Spermatozoa (PMID 34838688)
- [[boldenone undecylenate results in increased abundance of boldenone] which affects lipid catabolic process] which results in increased abundance of Malondialdehyde, in Prefrontal Cortex (PMID 34719837)
- [boric acid results in increased abundance of Boron] inhibits the reaction [[bisphenol A results in increased lipid catabolic process] which results in increased abundance of Malondialdehyde], in Blood (PMID 30997025)
- [boric acid results in increased abundance of Boron] inhibits the reaction [[bisphenol A results in increased lipid catabolic process] which results in increased abundance of Malondialdehyde], in Kidney (PMID 30997025)
- [boric acid results in increased abundance of Boron] inhibits the reaction [[bisphenol A results in increased lipid catabolic process] which results in increased abundance of Malondialdehyde], in Liver (PMID 30997025)
- [boric acid results in increased abundance of Boron] inhibits the reaction [[bisphenol A results in increased lipid catabolic process] which results in increased abundance of Malondialdehyde], in Heart (PMID 30997025)
- [boric acid results in increased abundance of Boron] inhibits the reaction [[bisphenol A results in increased lipid catabolic process] which results in increased abundance of Malondialdehyde], in Brain (PMID 30997025)
- [boric acid results in increased abundance of Boron] inhibits the reaction [[bisphenol A results in increased lipid catabolic process] which results in increased abundance of Malondialdehyde], in Lung (PMID 30997025)
- [boric acid results in increased abundance of Boron] inhibits the reaction [[bisphenol A results in increased lipid catabolic process] which results in increased abundance of Malondialdehyde], in Testis (PMID 30997025)
- [Botulinum Toxins, Type A affects lipid catabolic process] which results in increased abundance of Malondialdehyde, in Bone and Bones (PMID 29739252)
- [Botulinum Toxins, Type A affects lipid catabolic process] which results in increased abundance of Malondialdehyde, in Bone Marrow (PMID 29739252)
- [[cadmium acetate results in increased abundance of Cadmium] which affects lipid catabolic process] which results in increased abundance of Malondialdehyde, in Testis (PMID 33404196)
- [[Cadmium Chloride results in increased abundance of Cadmium] which affects lipid catabolic process] which results in increased abundance of Malondialdehyde, in Liver (PMID 31639282)
- [[Cadmium Chloride results in increased abundance of Cadmium] which affects lipid catabolic process] which results in increased abundance of Malondialdehyde, in Kidney (PMID 31639282)
- [[Cadmium Chloride results in increased abundance of Cadmium] which affects lipid catabolic process] which results in increased abundance of Malondialdehyde, in Hippocampus (PMID 35489423)
- [[Cadmium Chloride results in increased abundance of Cadmium] which affects lipid catabolic process] which results in increased abundance of Malondialdehyde, in Kidney, Epithelial Cells, Cell Line, Intracellular Space (PMID 34695510)
- [[Cadmium Chloride results in increased abundance of Cadmium] which affects lipid catabolic process] which results in increased abundance of Malondialdehyde, in Cerebral Cortex (PMID 35489423)
- [[Cadmium Chloride results in increased abundance of Cadmium] which results in increased lipid catabolic process] which results in increased abundance of Malondialdehyde, in Serum (PMID 31390532)
- [[Cadmium Chloride results in increased abundance of Cadmium] which results in increased lipid catabolic process] which results in increased abundance of Malondialdehyde, in Kidney (PMID 35384154)
- [Cadmium Chloride results in increased lipid catabolic process] which results in increased abundance of Malondialdehyde, in Hippocampus (PMID 31433112)
- caffeic acid inhibits the reaction [[Ethanol affects lipid catabolic process] which results in increased abundance of Malondialdehyde], in Stomach (PMID 33301711)
- Caffeine inhibits the reaction [[Dietary Fats affects lipid catabolic process] which results in increased abundance of Malondialdehyde], in Liver (PMID 29249184)
- [candesartan affects lipid catabolic process] which results in increased abundance of Malondialdehyde, in Brain (PMID 34906534)
- candesartan cilexetil inhibits the reaction [[Methamphetamine affects lipid catabolic process] which results in increased abundance of Malondialdehyde], in Brain (PMID 33421459)
- [candesartan co-treated with epigallocatechin gallate] inhibits the reaction [[Gentamicins results in increased lipid catabolic process] which results in increased abundance of Malondialdehyde], in Kidney (PMID 30368989)
- candesartan inhibits the reaction [[Galactose affects lipid catabolic process] which results in increased abundance of Malondialdehyde], in Brain (PMID 34906534)
- candesartan inhibits the reaction [[Gentamicins results in increased lipid catabolic process] which results in increased abundance of Malondialdehyde], in Kidney (PMID 30368989)
- [carbendazim affects lipid catabolic process] which results in increased abundance of Malondialdehyde, in Testis (PMID 33965443)
- [carbendazim affects lipid catabolic process] which results in increased abundance of Malondialdehyde, in Brain (PMID 35513110)
- [Carbofuran results in increased lipid catabolic process] which results in increased abundance of Malondialdehyde, in Liver (PMID 31334637, 31696704)
- [Carbon Tetrachloride affects lipid catabolic process] which results in increased abundance of Malondialdehyde, in Liver (PMID 23374533, 32380060)
- Carnitine inhibits the reaction [[Atrazine affects lipid catabolic process] which results in increased abundance of Malondialdehyde], in Serum (PMID 29710542)
- Carnitine inhibits the reaction [[carbendazim affects lipid catabolic process] which results in increased abundance of Malondialdehyde], in Testis (PMID 33965443)
- Carvedilol inhibits the reaction [[Arginine affects lipid catabolic process] which results in increased abundance of Malondialdehyde], in Pancreas (PMID 32569593)
- caryophyllene inhibits the reaction [[Rotenone affects lipid catabolic process] which results in increased abundance of Malondialdehyde], in Mesencephalon (PMID 27316720)
- [Celecoxib affects lipid catabolic process] which results in increased abundance of Malondialdehyde, in Heart (PMID 34668290)
- cerebrolysin inhibits the reaction [[Reserpine affects lipid catabolic process] which results in increased abundance of Malondialdehyde], in Cerebral Cortex (PMID 33279466)
- cerebrolysin inhibits the reaction [[Reserpine affects lipid catabolic process] which results in increased abundance of Malondialdehyde], in Hippocampus (PMID 33279466)
- [Chlorodiphenyl (54% Chlorine) affects lipid catabolic process] which results in increased abundance of Malondialdehyde, in Thyroid Gland (PMID 33592256)
- Chlorogenic Acid inhibits the reaction [[[Cadmium Chloride results in increased abundance of Cadmium] which results in increased lipid catabolic process] which results in increased abundance of Malondialdehyde], in Serum (PMID 31390532)
- [Chlorpyrifos affects lipid catabolic process] which results in increased abundance of Malondialdehyde, in Liver (PMID 32096903, 33908150)
- [Chlorpyrifos affects lipid catabolic process] which results in increased abundance of Malondialdehyde, in Brain (PMID 30497708, 32006337)
- [Chlorpyrifos affects lipid catabolic process] which results in increased abundance of Malondialdehyde, in Testis (PMID 33586219, 34678318)
